A compound

Properties:
Formula: C9H10O2
Exact mass: 150.0681
Mol weight: 150.17

Reactions:
this compound + NAD+ <=> trans-Cinnamate + NADH + H+ (R02252, EC 1.3.1.31)
3-(2-Hydroxyphenyl)propanoate <=> this compound (R04899)
this compound <=> 3-(3-Hydroxyphenyl)propanoic acid (R06780)
this compound + Oxygen + NADH + H+ <=> cis-3-(Carboxy-ethyl)-3,5-cyclo-hexadiene-1,2-diol + NAD+ (R06782, EC 1.14.12.19)
this compound + Electron-transferring flavoprotein <=> trans-Cinnamate + Reduced electron-transferring flavoprotein (R12535, EC 1.3.8.15)

Pathways:
Phenylalanine metabolism (map00360)
Metabolic pathways (map01100)
Microbial metabolism in diverse environments (map01120)
Degradation of aromatic compounds (map01220)

Classification:
Dietary phytochemicals [br08012.html] > Flavonoids

Name of this compound: Phenylpropanoate
KEGG compound C05629
Also called: 3-Phenylpropanoate; 3-Phenyl-propionic acid; 3-Phenylpropanoic acid; 3-Phenylpropionic acid

Cross-references:
CAS: 501-52-0
PubChem: 7943
ChEBI: 28631
PDB-CCD: HCI[PDBj]
J-GLOBAL: J2.601H
